Bordbar2011_TissueSpecific-Adipocyte_MetabolicNetwork (BioModels MODEL1111070000): Methionine Metabolism
Organism: Homo sapiens
1 reaction and 1 gene.

reaction | equation | compartment | EC | gene rule | PMID
methionine synthase | 5-Methyltetrahydrofolate + L-Homocysteine => H+ + L-Methionine + 5,6,7,8-Tetrahydrofolate | cytoplasm | 2.1.1.13 | NM_000254.1 | -